Reaction: 4-hydroxy-3-methoxy-5-all-trans-polyprenylbenzoate carboxy-lyase
KEGG reaction R08772

Equation:
3-Methoxy-4-hydroxy-5-polyprenylbenzoate <=> 2-Polyprenyl-6-methoxyphenol + CO2

Compounds:
  CO2 (C00011, CO2)
  2-Polyprenyl-6-methoxyphenol (C17552, C12H16O2(C5H8)n)
  3-Methoxy-4-hydroxy-5-polyprenylbenzoate (C17559, C13H16O4(C5H8)n)

Substrate-product pairs:
  2-Polyprenyl-6-methoxyphenol / 3-Methoxy-4-hydroxy-5-polyprenylbenzoate (RC00391)

Pathways:
  Ubiquinone and other terpenoid-quinone biosynthesis (map00130)
  Metabolic pathways (map01100)
  Biosynthesis of secondary metabolites (map01110)
  Biosynthesis of cofactors (map01240)

Modules:
  Ubiquinone biosynthesis, eukaryotes, 4-hydroxybenzoate + polyprenyl-PP => ubiquinone (M00128)

Enzymes:
  4-hydroxy-3-methoxy-5-polyprenylbenzoate decarboxylase (EC 4.1.1.130)
  (EC 4.1.1.-)

Orthologs:
  4-hydroxy-3-methoxy-5-polyprenylbenzoate decarboxylase (COQ4, K18586): human COQ4; budding yeast COQ4; Arabidopsis AT2G03690

Comment:
  general reaction (see R06866, n=5-9)

References:
  Meganathan R. Ubiquinone biosynthesis in microorganisms. FEMS Microbiol Lett 203:131-9 (2001) PMID:11583838
